A KEGG ortholog group

The ortholog described above: CRISPR-associated protein Csa4
KEGG ortholog K19086
Symbol: csa4, cas8a2
